Category: Lymphoid organs
Organism: Homo sapiens
Source: UniProt tissue, tissue

Members (10):
- APOBEC3D, APOBEC3H, DET1, HLA-E, IL17RB, LAMP3, PARVG, PLA2G2A, SORT1, TMIGD2